D-gluconate biosynthesis in Zymomonas mobilis subsp. mobilis (strain ATCC 31821 / ZM4 / CP4)

Class: Carbohydrate acid metabolism

Sub-pathway: D-gluconate from D-glucono-1,5-lactone
Step 1 of 1: Gluconolactonase, gene gnl (ZMO1649), UniProt Q01578, EC 3.1.1.17
  D-glucono-1,5-lactone + H2O = D-gluconate + H(+) [RHEA:10440] PMID:1482681
  Location: Periplasm
